Relations of Homo sapiens PCBD2 in Comparative Toxicogenomics Database, through Pathway Commons
Pathway Commons computed the links between genes from records about chemicals. Many just mean that two genes share a chemical or a treatment in the cited papers.

PCBD2 has its expression controlled by NOG [PMID 27188386].
PCBD2 is affected by Delta(9)-tetrahydrocannabinol [PMID 29691375]; N(alpha)-methyl-L-tryptophan [PMID 31054353]; Resveratrol [PMID 23557933]; all-trans-retinoic acid [PMID 33167477]; bisphenol A [PMID 25181051, 27685785, 32156529]; copper(II) sulfate [PMID 19549813]; cyclosporin A [PMID 27989131]; dorsomorphin [PMID 27188386]; doxorubicin [PMID 29803840]; entinostat [PMID 26272509, 27188386]; irinotecan [PMID 18927307]; perfluorononanoic acid [PMID 32588087]; trichostatin A [PMID 28542535]; valproic acid [PMID 25979313].